2,2-dihydroxyspheroidene (cpd35050) in ModelSEED biochemistry

formula C41H60O3, charge 0, mass 600.923; SMILES COC(C)(C)C(O)(O)/C=C/C(C)=C/C=C/C(C)=C/C=C/C(C)=C/C=C/C=C(C)/C=C/C=C(\C)CC/C=C(\C)CCC=C(C)C; InChIKey YCYFTLOJTFQQOD-FZFXUSNISA-N

Synonyms: (3E)-1-methoxy-3,4-didehydro-1,2,7',8'-tetrahydro-psi,psi-caroten-2,2-diol; spheroiden-2,2-diol

MetaCyc CPD-16860; ChEBI 91223

Formed in:
- O2 + 2 H+ + 2 Reduced-ferredoxins + 2-hydroxyspheroidene <=> H2O + 2 Oxidized-ferredoxins + 2,2-dihydroxyspheroidene (rxn41524)
- O2 + 2 H+ + 2-hydroxyspheroidene + 2 reduced [2Fe-2S]-[ferredoxin] <=> H2O + 2,2-dihydroxyspheroidene + 2 oxidized [2Fe-2S]-[ferredoxin] (rxn52793)
Consumed in:
- 2,2-dihydroxyspheroidene => H2O + Spheroidenone (rxn43834)